# LIP5, putative lipoate synthase (Saccharomyces cerevisiae S288c)

Lipid-related gene in the LIPID MAPS Proteome Database (LMP007407). Gene ID 854371. UniProt P32875.

Synonyms: -
EC Number: 2.8.1.8
Catalytic Activity: Protein N(6)-(octanoyl)lysine + 2 sulfur- (sulfur carrier) + 2 S-adenosyl-L-methionine = protein N(6)- (lipoyl)lysine + 2 (sulfur carrier) + 2 L-methionine + 2 5'- deoxyadenosine.
Cofactor: Name=[4Fe-4S] cluster; Xref=ChEBI:CHEBI:49883; Evidence={ECO:0000255 HAMAP-Rule:MF_03123}; Note=Binds 2 [4Fe-4S] clusters per subunit. One cluster is coordinated with 3 cysteines and an exchangeable S-adenosyl-L- methionine. {ECO:0000255 HAMAP-Rule:MF_03123};
Cofactor: Name=[4Fe-4S] cluster; Xref=ChEBI:CHEBI:49883; Evidence= ; Note=Binds 2 [4Fe-4S] clusters per subunit. One cluster is coordinated with 3 cysteines and an exchangeable S-adenosyl-L- methionine. ;
Function: Catalyzes the radical-mediated insertion of two sulfur atoms into the C-6 and C-8 positions of the octanoyl moiety bound to the lipoyl domains of lipoate-dependent enzymes, thereby converting the octanoylated domains into lipoylated derivatives
Function: Catalyzes the radical-mediated insertion of two sulfur atoms into the C-6 and C-8 positions of the octanoyl moiety bound to the lipoyl domains of lipoate-dependent enzymes, thereby converting the octanoylated domains into lipoylated derivatives. {ECO:0000305 PubMed:19570983, ECO:0000305 PubMed:8349643}.
Pathway: Protein modification; protein lipoylation via endogenous pathway; protein N(6)-(lipoyl)lysine from octanoyl-[acyl-carrier- protein]: step 2/2
Pathway: Protein modification; protein lipoylation via endogenous pathway; protein N(6)-(lipoyl)lysine from octanoyl-[acyl-carrier- protein]: step 2/2. {ECO:0000255 HAMAP-Rule:MF_03123}.
Similarity: Belongs to the radical SAM superfamily. Lipoyl synthase family
Similarity: Belongs to the radical SAM superfamily. Lipoyl synthase family. {ECO:0000255 HAMAP-Rule:MF_03123}.
Subcellular Location: Mitochondrion {ECO:0000255 HAMAP- Rule:MF_03123, ECO:0000269 PubMed:14562095, ECO:0000269 PubMed:14576278}.
KEGG pathways: Lipoic acid metabolism; Metabolic pathways
BioCyc pathways: lipoate biosynthesis and incorporation (glycine cleavage system); lipoate biosynthesis and incorporation (glycine cleavage system, yeast); lipoate biosynthesis and incorporation I; lipoate biosynthesis and incorporation II; lipoate biosynthesis and incorporation (pyruvate dehydrogenase and oxoglutarate dehydrogenase); lipoate biosynthesis and incorporation (pyruvate dehydrogenase and oxoglutarate dehydrogenase, yeast); superpathway of lipoate biosynthesis and incorporation (PDH, KGDH, GCV); superpathway of lipoate biosynthesis and incorporation (PDH, KGDH, GCV, yeast)
GO function: 4 iron, 4 sulfur cluster binding (IEA); lipoate synthase activity (ISA); metal ion binding (IEA)
GO process: protein lipoylation (IMP)
GO component: mitochondrion (IEA)
Domains: Aldolase-type TIM barrel; Elongator protein 3/MiaB/NifB; Lipoyl synthase; Radical SAM